Relations of Homo sapiens ADCY8 in HumanCyc, through Pathway Commons
Pathway Commons derived these pairs by rule from the database's reactions. Any PMIDs belong to those reactions, and may not test the pair.

ADCY8 catalyses a step that follows the step catalysed by ATP5F1A [PMID 12110673]; ATP5F1B [PMID 12110673]; ATP5F1C [PMID 12110673]; ATP5F1D [PMID 12110673]; ATP5F1E [PMID 12110673]; ATP5MC1 [PMID 12110673]; ATP5MC2 [PMID 12110673]; ATP5MC3 [PMID 12110673]; ATP5ME [PMID 12110673]; ATP5MF [PMID 12110673]; ATP5MG [PMID 12110673]; ATP5PB [PMID 12110673]; ATP5PD [PMID 12110673]; ATP5PF [PMID 12110673]; ATP5PO [PMID 12110673]; ATP6V0A1 [PMID 9572882, 9916796, 10888887, 18157129, 18632794, 19113919]; ATP6V0B [PMID 9572882, 9916796, 10888887, 18157129, 18632794, 19113919]; ATP6V0C [PMID 9572882, 9916796, 10888887, 18157129, 18632794, 19113919]; ATP6V0D1 [PMID 9572882, 9916796, 10888887, 18157129, 18632794, 19113919]; ATP6V0E1 [PMID 9572882, 9916796, 10888887, 18157129, 18632794, 19113919]; ATP6V1A [PMID 9572882, 9916796, 10888887, 18157129, 18632794, 19113919]; ATP6V1B2 [PMID 9572882, 9916796, 10888887, 18157129, 18632794, 19113919]; ATP6V1C1 [PMID 9572882, 9916796, 10888887, 18157129, 18632794, 19113919]; ATP6V1D [PMID 9572882, 9916796, 10888887, 18157129, 18632794, 19113919]; ATP6V1E1 [PMID 9572882, 9916796, 10888887, 18157129, 18632794, 19113919].
ADCY8 catalyses a step that follows the step catalysed by ATP6V1F [PMID 9572882, 9916796, 10888887, 18157129, 18632794, 19113919]; ATP6V1G1 [PMID 9572882, 9916796, 10888887, 18157129, 18632794, 19113919]; ATP6V1H [PMID 9572882, 9916796, 10888887, 18157129, 18632794, 19113919]; ATPAF1 [PMID 12110673]; ATPAF2 [PMID 12110673]; MT-ATP6 [PMID 12110673]; MT-ATP8 [PMID 12110673]; NUDT10 [PMID 12121577]; NUDT11 [PMID 12121577]; NUDT5 [PMID 27257257]; PKLR [PMID 1677768, 1896471, 2001286, 2040271, 2114169, 3104109 and 27 more]; PKM [PMID 1677768, 1854723, 1896471, 2001286, 2040271, 2114169 and 28 more]; VDAC1; VDAC2; VDAC3; VPS9D1 [PMID 12110673].
ADCY8 controls consumption of ATP(4-) [PMID 1677768, 2001286, 2114169, 3104109, 6328915, 7589461 and 19 more].
ADCY8 controls production of 3',5'-cyclic AMP(1-) [PMID 1677768, 2001286, 2114169, 3104109, 6328915, 7589461 and 19 more].